Organism: Arabidopsis thaliana
Source: PlantGSEA

Genes (39):
RUXF, AT4G39300, AT5G09510, RACK1C_AT, TOM22-V, AT4G13170, AT5G47930, DECOY, AT3G44590, TIM13, AT5G47210, AT5G20160, CPN10, mtACP2, AT1G52930, AT4G30800, AT3G53740, AT5G27700, AT3G52040, FIB1, RPS18C, AT5G60670, GRP4, ATG2, AT5G02610,
TIM9, AT2G27720, RPL10B, AT5G58420, UBQ1, AT5G19510, TOM40, AT3G53890, AT4G27090, ROC2, AT1G15930, HDA3, AT1G28395, AT2G33370

Gene list: ATIAS_0.3NETWORK_CLUSTER_6
Enriched GO terms: ribonucleoprotein complex; protein targeting to mitochondrion  from  Atias et al. BMC Syst Biol. 2009; 3: 86
Collection: other
